RAI2 (Homo sapiens): relations recorded in Comparative Toxicogenomics Database
Gene-to-gene relations here were derived automatically, often by joining two papers through a shared chemical. They need not mean that one gene acts on the other.

RAI2 has its expression controlled by INS [PMID 28628672]; NOG [PMID 27188386].
RAI2 is affected by 2,3,7,8-tetrachlorodibenzodioxine [PMID 20106945, 21296121]; 3-isobutyl-1-methyl-7H-xanthine [PMID 28628672]; CGP 52608 [PMID 28238834]; Copper [PMID 24690739]; N(alpha)-methyl-L-tryptophan [PMID 31054353]; Resveratrol [PMID 23557933]; aflatoxin B1 [PMID 27153756, 30157460]; all-trans-retinoic acid [PMID 21934132, 23724009]; benzo[a]pyrene [PMID 27901495, 30157460]; bisphenol A [PMID 28628672, 29275510, 30816183]; butanal [PMID 26079696]; calcitriol [PMID 21592394]; copper(II) sulfate [PMID 19549813]; cyclosporin A [PMID 20106945, 27989131]; dexamethasone [PMID 25047013, 28628672]; disulfiram [PMID 24690739]; dorsomorphin [PMID 27188386]; doxorubicin [PMID 29803840]; indometacin [PMID 28628672]; mercury dibromide [PMID 27188386]; p-chloromercuribenzoic acid [PMID 26272509, 27188386]; paracetamol [PMID 26690555]; phenylmercury acetate [PMID 26272509, 27188386]; silicon dioxide [PMID 23806026, 34973136]; testosterone [PMID 21592394].
RAI2 is affected by thapsigargin [PMID 29453283]; trichostatin A [PMID 24935251]; tunicamycin [PMID 29453283]; valproic acid [PMID 19101580, 23179753, 24935251, 25979313, 27188386, 28001369 and 1 more]; zoledronic acid [PMID 24714768].
RAI2 is in a complex with RORA.